Regulated entity: KLC2
Type: protein
Organism: Homo sapiens
Identifier: Q9H0B6
Protein name: Kinesin light chain 2

Curated causal relations that act on it:
AMPK (complex: PRKAB2, PRKAG1, PRKAA2, PRKAA1, PRKAG3, PRKAG2, PRKAB1) up-regulates KLC2 by phosphorylation at Ser582 (PRMKRASsLNFLNKS).
  Evidence (PMID 21725060; Homo sapiens): Consistent with phosphorylation of both ser545 and ser582 of klc2 contributing to its 14-3-3 binding, a ser545ala mutant of klc2 could be phosphorylated in vitro by ampk on ser582

PRKAA1 (5'-AMP-activated protein kinase catalytic subunit alpha-1) up-regulates KLC2 by phosphorylation at Ser582 (PRMKRASsLNFLNKS); acting in AMPK.
  Evidence (PMID 21725060; Homo sapiens): Consistent with phosphorylation of both ser545 and ser582 of klc2 contributing to its 14-3-3 binding, a ser545ala mutant of klc2 could be phosphorylated in vitro by ampk on ser582